Reaction: a ceramide (MNXM1106782) + H2O (WATER) = a sphingoid base (MNXM1364423) + a fatty acid (MNXM739618)
Not balanced or not checked.
Compounds:
- a ceramide (MNXM1106782; metacycM:Ceramides), C4H7NO3*2, charge 0, SMILES [*]C(=O)N[C@@H](CO)[C@@H]([*])O
- H2O (WATER; mnx:WATER), H2O, charge 0, SMILES [H]O[H]
- a sphingoid base (MNXM1364423; metacycM:Sphingoids), C3H9NO2*, charge 1, SMILES [*][C@@H](O)[C@@H]([NH3+])CO
- a fatty acid (MNXM739618; metacycM:Fatty-Acids), CO2*, charge -1, SMILES [*]C(=O)[O-]

The same reaction in each source database:
- MetaCyc: a ceramide + H2O => a sphingoid base + a fatty acid

Names: ceramidase
EC numbers: 3.5.1.23 (ceramidase)
Source identifiers: MetaCyc RXN-11375
MetaNetX MNXR116888
